# KCNV2-KCNB2 complex

Organism: Homo sapiens
Source: CORUM
Cell line: HEK293 cells
Purification: coimmunoprecipitation
Reference: PMID 12060745

Subunits (2):
- KCNB2 (potassium voltage-gated channel subfamily B member 2): Potassium voltage-gated channel subfamily B member 2
- KCNV2 (potassium voltage-gated channel modifier subfamily V member 2): Potassium voltage-gated channel subfamily V member 2

Functions: voltage-gated potassium channel activity; voltage-gated potassium channel complex; potassium ion transmembrane transport
